Reaction: UDP (MNXM1102128) + H(+) (MNXM1) + (S)-prunasin (MNXM31875) = mandelonitrile (MNXM1106178) + UDP-alpha-D-glucose (MNXM1364019)
Mass and charge balanced.

The same reaction in each source database:
- SABIO-RK: UDPglucose + Mandelonitrile = UDP + (S)-Mandelonitrile beta-D-glucoside

Names: cyanohydrin beta-glucosyltransferase
EC numbers: 2.4.1.85 (cyanohydrin beta-glucosyltransferase)
Source identifiers: SABIO-RK 13038
MetaNetX MNXR144380
